Transcription regulation by bZIP transcription factor

Organism: multiple species (generic pathway)
Source: PANTHER Pathway P00055

bZip General Transcription Factors for RNA Polymerase II
The basic-leucine zipper (bZIP) transcription factors of eukaryotic are proteins that contain a basic region mediating sequence-specific DNA-binding followed by a leucine zipper region required for dimerization.
This pathway represent the CRE-BP/ATF subfamily of bZIP.
Medline=10364255
Medline=1496333
Medline=1876184
Medline=1956398
Medline=7615553
OMIM=189972
PMID: 10364255
PMID: 1496333
PMID: 1876184
PMID: 1956398
PMID: 7615553

Steps (the source gives no order; links and order are inferred where one step's product is used by another):

1. Heterodimer association
Inputs: hormone + Receptor
Outputs: Complex (Receptor/hormone)
Takes place in: cytosol
Where:
  Complex (Receptor/hormone) = complex of Receptor {active}, hormone
Followed by: step 2

2. State transition
Inputs: ATP
Outputs: cAMP
Enzyme or catalyst: Complex (Receptor/hormone) [cytosol]
Followed by: step 3

3. State transition
Inputs: PKA
Outputs: PKA {active}
Enzyme or catalyst: cAMP
Where:
  PKA: family of Homo sapiens PRKAR1A, PRKAR2B, PRKAR2A, PRKAR1B; Anopheles gambiae AGAP004940; Aspergillus nidulans FGSC A4 pkaR; Bos taurus PRKAR2A, PRKAR1A, PRKAR2B; Caenorhabditis elegans kin-2; Candida albicans SC5314 BCY1; Canis lupus familiaris PRKAR2A, PRKAR2B; Cryptococcus deneoformans JEC21 CNA05510; Danio rerio prkar1aa, prkar1ab, prkar1b; Dictyostelium discoideum pkaR; Drosophila melanogaster Pka-R2, Pka-R1; Gallus gallus PRKAR1A, PRKAR1B; Leishmania major LMJF_15_1200; Macaca mulatta PRKAR2B, PRKAR1A, PRKAR2A; Monodelphis domestica F6R7N8; Mus musculus Prkar1a, Prkar2b, Prkar2a, Prkar1b; Mycosarcoma maydis PKAR; Neurospora crassa OR74A mcb; Pan troglodytes PRKAR2B, PRKAR1A, PRKAR2A; Plasmodium falciparum 3D7 Q7KQK0; Rattus norvegicus Prkar2b, Prkar2a; Saccharomyces cerevisiae S288C BCY1; Schizosaccharomyces pombe 972h- cgs1; Trypanosoma brucei brucei TREU927 Tb11.02.2210
Followed by: step 4

4. State transition
Inputs: CREB {active} + ATP
Outputs: ADP + CREB {active}
Enzyme or catalyst: PKA {active}
Where:
  CREB: family of Homo sapiens CREB5, CREB3L2, CREB3L1, CREB3L3, CREB3L4; Bos taurus CREB3, CREB3L2, CREB3L1; Caenorhabditis elegans atf-6, let-607, crh-2; Canis lupus familiaris CREB3L1; Danio rerio creb1b; Drosophila melanogaster CrebA, CrebB, Atf6; Macaca mulatta CREB3L4, CREB3L1, CREB3; Monodelphis domestica CREB1, CREM; Mus musculus Creb3l4, Creb3l3, Crem, Creb3, Creb5, Creb3l2, Creb3l1; Pan troglodytes CREB3L3, CREB3L4, CREB3L1, CREB3L2; Rattus norvegicus Creb3l1, Creb1, Creb5, Creb3l2, Creb3l4, Creb3l3
Followed by: step 5

5. State transition
Inputs: CREB {active}
Outputs: 2 CREB {active}
Where:
  CREB {active} (as a complex) = complex of CREB {active}
Followed by: step 6

6. Heterodimer association
Inputs: 2 CREB {active} + CBP/P300 {active}
Outputs: Complex (CBP/P300/ CREB) {form 2}
Where:
  CBP/P300: family of Homo sapiens CREBBP, EP300; Arabidopsis thaliana HAC4; Bos taurus EP300, CREBBP; Canis lupus familiaris CREBBP; Macaca mulatta CREBBP, EP300; Monodelphis domestica CREBBP; Mus musculus Ep300, Crebbp; Pan troglodytes EP300, CREBBP; Rattus norvegicus Crebbp
  Complex (CBP/P300/ CREB) {form 2} = complex of 2 CREB {active}, CBP/P300 {active}
Followed by: step 11

7. Heterodimer association
Inputs: TFIIFbeta + TFIIFalpha
Outputs: TFIIF
Where:
  TFIIFbeta: family of Homo sapiens GTF2F2; Bos taurus GTF2F2; Drosophila melanogaster TfIIFbeta; Macaca mulatta GTF2F2; Monodelphis domestica GTF2F2; Mus musculus Gtf2f2; Pan troglodytes GTF2F2; Rattus norvegicus Gtf2f2; Saccharomyces cerevisiae S288C TFG2; Schizosaccharomyces pombe 972h- tfg2
  TFIIFalpha: family of Homo sapiens GTF2F1; Bos taurus GTF2F1; Drosophila melanogaster TfIIFalpha; Mus musculus Gtf2f1; Pan troglodytes GTF2F1
  TFIIF: family of Schizosaccharomyces pombe 972h- fcp1
Followed by: step 8

8. Heterodimer association
Inputs: TFIIF + RNA Polymerase II
Outputs: Complex (TFIIF/RNA Polymerase II)
Where:
  RNA Polymerase II: family of Homo sapiens POLR2F, POLR2L, POLR2E, POLR2C, POLR2H; Anopheles gambiae 1279496, 1280879, 1278625, 1280317; Arabidopsis thaliana NRPB3, NRPB5L1, NRPE5A, NRPB4, NRPB9B, NRPB9A, NRPD5B, NRPE5C, NRPB5A, At3g16680; Bos taurus POLR2L, POLR2F, POLR2H, POLR2C; Caenorhabditis elegans rpb-5, rpb-8; Canis lupus familiaris POLR2C; Danio rerio polr2ea, polr2c, polr2h, polr2eb, polr2l; Drosophila melanogaster Polr2L, Polr2E, Polr2C, Polr2H, Polr2F; Gallus gallus POLR2C, POLR2E, POLR2L; Macaca mulatta POLR2E, POLR2C; Monodelphis domestica LOC130455929, F7GF94; Mus musculus Polr2e, Polr2f, Polr2h, Polr2l; Nematostella vectensis NEMVEDRAFT_v1g171933; Neurospora crassa OR74A NCU05305, NCU08030, NCU01515; Ornithorhynchus anatinus POLR2H, POLR2F; Pan troglodytes POLR2E, POLR2C; Plasmodium falciparum 3D7 PF3D7_0205500; Pristionchus pacificus WBGene00110656; Rattus norvegicus Polr2h, Polr2f, Polr2e; Saccharomyces cerevisiae S288C RPB3, RPB5; Schizosaccharomyces pombe 972h- rpb8, rpb4, rpb5, rpb3; Trichoplax adhaerens TRIADDRAFT_18503; Xenopus tropicalis polr2l, polr2f
  Complex (TFIIF/RNA Polymerase II) = complex of RNA Polymerase II, TFIIF
Followed by: step 13

9. Heterodimer association
Inputs: Complex (TFIIE_beta/TFIIE_beta) + Complex (TFIIEalpha/TFIIEalpha)
Outputs: TFIIE
Where:
  Complex (TFIIE_beta/TFIIE_beta) = complex of 2 TFIIEbeta
  TFIIEbeta: family of Caenorhabditis elegans gtf-2E2; Canis lupus familiaris GTF2E2; Danio rerio gtf2e2; Drosophila melanogaster TfIIEbeta; Mus musculus Gtf2e2; Saccharomyces cerevisiae S288C TFA2; Schizosaccharomyces pombe 972h- tfa2
  Complex (TFIIEalpha/TFIIEalpha) = complex of 2 TFIIEalpha
  TFIIEalpha: family of Homo sapiens GTF2E1; Caenorhabditis elegans gtf-2E1; Canis lupus familiaris LOC119864634; Drosophila melanogaster TfIIEalpha; Macaca mulatta GTF2E1; Mus musculus Gtf2e1; Pan troglodytes GTF2E1; Rattus norvegicus Gtf2e1
  TFIIE: family of Homo sapiens GTF2E1, GTF2E2; Anopheles gambiae 1276961, 1276084; Arabidopsis thaliana At4g20810, At1g03280; Caenorhabditis elegans gtf-2E2, gtf-2E1; Canis lupus familiaris GTF2E2, LOC119864634; Danio rerio gtf2e1; Drosophila melanogaster TfIIEalpha, TfIIEbeta; Macaca mulatta GTF2E2, GTF2E1; Monodelphis domestica GTF2E2; Mus musculus Gtf2e1, Gtf2e2; Neurospora crassa OR74A NCU01322; Pan troglodytes GTF2E2, GTF2E1; Rattus norvegicus Gtf2e1, Gtf2e2; Saccharomyces cerevisiae S288C TFA1, TFA2; Schizosaccharomyces pombe 972h- tfa1, tfa2
Followed by: step 13

10. Heterodimer association
Inputs: TBP-associated factors + TBP
Outputs: Complex (TBP/TBP-associated factors)
Where:
  TBP-associated factors: family of Homo sapiens TAF2, TAF8, TAF9B, TAF6, TAF7, TAF12, TAF4, TAF11, TAF9, TAF1C; Anopheles gambiae AGAP005731, 1273770, AGAP010493; Arabidopsis thaliana At5g15570, TAF9, TAF6, TAF2, At3g02160, TAF6B, TAF8; Bos taurus TAF2, TAF9, TAF7, TAF8, TAF12, TAF6, TAF11; Caenorhabditis elegans taf-8, taf-7.2; Canis lupus familiaris TAF6, TAF8, TAF12, TAF11, TAF2; Danio rerio taf8, taf7; Drosophila melanogaster Taf11, mia, Taf7, Taf12, Taf9, Taf2, sa, Taf6, Taf8, Taf4; Gallus gallus TAF8; Macaca mulatta TAF11, TAF6, TAF2, TAF4, F7HPQ7, TAF1C, F7HPQ9; Monodelphis domestica F7FZ67; Mus musculus Taf2, Taf7l, Taf9b, Taf11, Taf7, Taf12, Taf8, Taf1c, Taf6; Oryza sativa Japonica Group Os01g0510800; Pan troglodytes TAF11, TAF9B, TAF6, TAF1C, TAF2, TAF4; Rattus norvegicus Taf8, Taf11, Taf7, Taf9b, Taf9, Taf6, Taf2; Saccharomyces cerevisiae S288C TAF6, TAF2; Schizosaccharomyces pombe 972h- taf7, taf2, taf8, taf6; Xenopus tropicalis taf8
  TBP: family of Homo sapiens TBPL1, TBP, TBPL2, PSMC3IP; Anopheles gambiae 1271006; Arabidopsis thaliana TBP2; Bos taurus PSMC3IP, TBPL1; Caenorhabditis briggsae A0AAE9IRZ2; Caenorhabditis elegans tbp-1, tlf-1; Canis lupus familiaris TBP, PSMC3IP; Danio rerio tbp, tbpl1, tbpl2; Dictyostelium discoideum tbpA; Drosophila melanogaster Trf, Tbp; Entamoeba histolytica HM-1:IMSS EHI_112050; Gallus gallus TBPL1, TBP; Macaca mulatta TBPL2, PSMC3IP, TBP; Methanosarcina acetivorans C2A tbp3, tbp1, tbp2; Monodelphis domestica TBPL1; Mus musculus Tbpl1, Tbpl2; Neurospora crassa OR74A NCU04770; Pan troglodytes TBPL1, PSMC3IP, TBPL2, TBP; Rattus norvegicus Tbpl1, Tbp; Saccharomyces cerevisiae S288C SPT15; Schizosaccharomyces pombe 972h- tbp1; Xenopus tropicalis tbpl1, tbpl2
  Complex (TBP/TBP-associated factors) = complex of TBP-associated factors, TBP
Followed by: step 11

11. Heterodimer association
Inputs: Complex (TBP/TBP-associated factors) + TFIIA complex + Complex (CBP/P300/ CREB) {form 2} + Complex (CRE/TATA box Promoter)
Outputs: s160
Where:
  TFIIA complex: family of Homo sapiens GTF2A1, GTF2A2, GTF2A1L; Anopheles gambiae 1274516; Arabidopsis thaliana AT1G07470, MNC17.14; Bos taurus GTF2A2; Caenorhabditis elegans gtf-2A2, B0336.13; Danio rerio gtf2a2; Drosophila melanogaster TfIIA-S-2, TfIIA-L; Gallus gallus GTF2A1; Macaca mulatta A0A1D5Q9P6, GTF2A1; Monodelphis domestica GTF2A1; Mus musculus Gtf2a1, Gtf2a2, Gtf2a1l; Neurospora crassa OR74A NCU09748, NCU02615; Ornithorhynchus anatinus GTF2A1; Oryza sativa Japonica Group TFIIAy; Pan troglodytes GTF2A1, GTF2A2; Rattus norvegicus Gtf2a1l, Gtf2a1, Gtf2a2; Saccharomyces cerevisiae S288C TOA1, TOA2; Schizosaccharomyces pombe 972h- toa2, toa1; Xenopus tropicalis gtf2a2
  Complex (CRE/TATA box Promoter) = complex of CRE (DNA), TATA box Promoter (DNA)
  s160 = complex of Complex (TBP-associated factors/TBP/ TATA box Promoter/TFIIA complex), Complex (CREB/CBP/ P300)
  Complex (TBP-associated factors/TBP/ TATA box Promoter/TFIIA complex) = complex of TATA box Promoter (DNA), TBP, TFIIA complex, TBP-associated factors
  Complex (CREB/CBP/ P300) = complex of CRE (DNA), CBP/P300 {active}, 2 CREB {active}
Followed by: step 12

12. State transition
Inputs: TFIIB + s160
Outputs: s161
Where:
  TFIIB: family of Homo sapiens BRF1, BRF2, CFAP20, GTF2B; Anopheles gambiae 1274077, 1279068, 1271351; Arabidopsis thaliana At4g10680, TFIIB1, BRP4, PBRP2, BRF1, TFIIB2, BRF2; Batrachochytrium dendrobatidis JAM81 BATDEDRAFT_32931; Bos taurus GTF2B, CFAP20; Branchiostoma floridae LOC118417779; Caenorhabditis elegans brf-1; Candida albicans SC5314 TDS4; Canis lupus familiaris CFAP20, GTF2B; Danio rerio gtf2b, cfap20; Drosophila melanogaster TfIIB, Bug22; Gallus gallus CFAP20; Halobacterium salinarum NRC-1 tfbB, tfbD, tfbF, tfbC; Ixodes scapularis Bug22; Macaca mulatta GTF2B, BRF2, CFAP20; Methanocaldococcus jannaschii DSM 2661 tfb; Methanosarcina acetivorans C2A tfb; Monodelphis domestica GTF2B, CFAP20; Mus musculus Cfap20, Brf1, Brf2, Gtf2b; Nematostella vectensis NEMVEDRAFT_v1g190658; Oryza sativa Japonica Group TFIIB; Pan troglodytes CFAP20, BRF2, GTF2B, BRF1; Pyrobaculum aerophilum str. IM2 tfb; Rattus norvegicus Brf2, Gtf2b; Saccharolobus solfataricus P2 tfbB, tfbA; Saccharomyces cerevisiae S288C BRF1, SUA7; Schizosaccharomyces pombe 972h- sua7, brf1; Strongylocentrotus purpuratus LOC592540; Thermococcus kodakarensis KOD1 tfb2, tfb1
  s161 = complex of Complex (TBP-associated factors/TBP/ TATA box Promoter/TFIIB/ TFIIA complex), Complex (CREB/CBP/ P300)
  Complex (TBP-associated factors/TBP/ TATA box Promoter/TFIIB/ TFIIA complex) = complex of TFIIB, TFIIA complex, TATA box Promoter (DNA), TBP-associated factors, TBP
Followed by: step 13

13. Heterodimer association
Inputs: s161 + TFIIH complex + Complex (TFIIF/RNA Polymerase II) + TFIIE
Outputs: s168
Where:
  TFIIH complex: family of Homo sapiens GTF2H3, GTF2H1, GTF2H4; Bos taurus GTF2H1, GTF2H4, GTF2H3; Canis lupus familiaris GTF2H1; Dictyostelium discoideum gtf2h3; Macaca mulatta GTF2H4; Monodelphis domestica GTF2H4, GTF2H1; Mus musculus Gtf2h3, Gtf2h1, Gtf2h4; Neurospora crassa OR74A tcf-29, NCU01580; Pan troglodytes GTF2H4, GTF2H1, GTF2H3; Rattus norvegicus Gtf2h3, Gtf2h1; Saccharomyces cerevisiae S288C TFB2, TFB4; Schizosaccharomyces pombe 972h- tfb2
  s168 = complex of Complex (TATA box Promoter/TBP/ TBP-associated factors/TFIIA complex/ TFIIH complex/TFIIB/ RNA Polymerase II/TFIIF/ TFIIE), Complex (CREB/CBP/ P300)
  Complex (TATA box Promoter/TBP/ TBP-associated factors/TFIIA complex/ TFIIH complex/TFIIB/ RNA Polymerase II/TFIIF/ TFIIE) = complex of TBP, TFIIH complex, TFIIE, RNA Polymerase II, TFIIA complex, TBP-associated factors, TATA box Promoter (DNA), TFIIF, TFIIB
Followed by: step 14

14. State transition
Inputs: s168 + ATP
Outputs: s169 + ADP + TFIIE
Where:
  s169 = complex of Complex (CBP/P300/ CREB) {form 1}, Complex (TATA box Promoter/RNA Polymerase II/ TFIIF/TBP/ TBP-associated factors/TFIIH complex/ TFIIA complex/TFIIB)
  Complex (CBP/P300/ CREB) {form 1} = complex of CRE (DNA), 2 CREB {active}, CBP/P300 {active}
  Complex (TATA box Promoter/RNA Polymerase II/ TFIIF/TBP/ TBP-associated factors/TFIIH complex/ TFIIA complex/TFIIB) = complex of TFIIH complex, TFIIA complex, TATA box Promoter (DNA), TFIIB, TBP, TBP-associated factors, RNA Polymerase II {active}, TFIIF
Followed by: step 15, step 13

15. State transition
Inputs: s169
Outputs: s170 + TFIIH complex + TFIIA complex + TFIIB
Where:
  s170 = complex of RNA Polymerase II {active}, TATA box Promoter gene, Complex (TBP-associated factors/TBP), CRE (DNA)
  Complex (TBP-associated factors/TBP) = complex of TBP-associated factors, TBP
Followed by: step 16, step 11, step 12, step 13

16. State transition
Inputs: s170 + CTP + GTP + UTP + ATP
Outputs: s173
Where:
  s173 = complex of Complex (TBP/TBP-associated factors), TATA box Promoter gene, RNA Polymerase II {active}, elongating mRNA
Followed by: step 17

17. State transition
Inputs: s173 + TTF2
Outputs: s181
Where:
  TTF2: family of Homo sapiens MTERF2, TTF2, TTF1; Macaca mulatta MTERF2; Mus musculus Mterf1a, Ttf2, Mterf1b, Ttf1; Pan troglodytes TTF1, MTERF2
  s181 = complex of TTF2, TATA box Promoter gene termination, RNA, Complex (TBP/TBP-associated factors), RNA Polymerase II {active}
Followed by: step 18

18. State transition
Inputs: s181
Outputs: TATA box Promoter gene termination + RNA Polymerase II {active} + Complex (TBP/TBP-associated factors) + mRNA
Followed by: step 11

Participating genes (47): BRF1, BRF2, CFAP20, CREB3L1, CREB3L2, CREB3L3, CREB3L4, CREB5, CREBBP, EP300, GTF2A1, GTF2A1L, GTF2A2, GTF2B, GTF2E1, GTF2E2, GTF2F1, GTF2F2, GTF2H1, GTF2H3, GTF2H4, MTERF2, POLR2C, POLR2E, POLR2F, POLR2H, POLR2L, PRKAR1A, PRKAR1B, PRKAR2A, PRKAR2B, PSMC3IP, TAF11, TAF12, TAF1C, TAF2, TAF4, TAF6, TAF7, TAF8, TAF9, TAF9B, TBP, TBPL1, TBPL2, TTF1, TTF2